Type: peptide

Targets:
- GAL1 receptor [Galr1] (agonist; pIC50 7.3; rat; PMID 20880399)
- GAL3 receptor [Galr3] (agonist; pIC50 8.8; rat; PMID 20880399)

Ligand: galanin-like peptide